FHL3: innate immunity interactions
Curated in InnateDB. Organism: Homo sapiens.

AMBP interacts with FHL3 (physical association). two hybrid, PMID 25416956
Complex of 3 interactors (physical association). anti tag coimmunoprecipitation, PMID 16982898
FHL3 interacts with SMAD3 (physical association). anti tag coimmunoprecipitation, epithelial cell, embryonic kidney cell line, PMID 19139564; affinity chromatography technology, PMID 19139564
FHL3 interacts with SMAD4 (physical association). anti tag coimmunoprecipitation, epithelial cell, embryonic kidney cell line, PMID 19139564; affinity chromatography technology, PMID 19139564
MAPK1 interacts with FHL3 (physical association). pull down, PMID 14729955
RAD21 interacts with FHL3 (physical association). two hybrid, PMID 22145905; affinity chromatography technology, PMID 22145905
SMAD2 interacts with FHL3 (physical association). anti tag coimmunoprecipitation, epithelial cell, embryonic kidney cell line, PMID 19139564; affinity chromatography technology, PMID 19139564
SMAD2 physically interacts with FHL3 (physical interaction). pull down, PMID 19139564
SMAD3 physically interacts with FHL3 (physical interaction). pull down, PMID 19139564
SMAD4 physically interacts with FHL3 (physical interaction). pull down, PMID 19139564